SMAD1: innate immunity interactions
Curated in InnateDB. Organism: Homo sapiens.

APP interacts with SMAD1 (physical association). protein array, PMID 21832049
SMAD1 interacts with EGR1 (physical association; SMAD1 dna). chromatin immunoprecipitation assay, prostate cancer cell line, PMID 19032775
SMAD1 interacts with FOXP3 (transcriptional regulation; FOXP3 dna). chromatin immunoprecipitation assay, T cell, peripheral blood mononuclear cell, PMID 20676092
SMAD1 interacts with ZNF8 (physical association). two hybrid, PMID 15231748
SMAD1 physically interacts with SQSTM1 (physical interaction). luminescence based mammalian interactome mapping, kidney cell line, PMID 15761153; coimmunoprecipitation, PMID 15761153
SMAD2 interacts with SMAD1 (physical association). tandem affinity purification, keratinocyte, keratinocyte cell line, PMID 18729074; affinity chromatography technology, PMID 18729074
SMAD3 interacts with SMAD1 (physical association). tandem affinity purification, keratinocyte, keratinocyte cell line, PMID 18729074; affinity chromatography technology, PMID 18729074
ZNF512B interacts with SMAD1 (physical association). two hybrid, PMID 15231748